Overview of the Ras/PKA pathway and relevant regulatory connections involved in the yeast pseudohyphal growth and autophagy responses
An Overview of Autophagy and Yeast Pseudohyphal Growth: Integration of Signaling Pathways during Nitrogen Stress. Qingxuan Song, et al. Cells. 2012 Sep;1(3):263-283. PMC3901118, F3

Candidate Homo sapiens genes, from OCR of the figure and alias matching: ATG13, TPK1, MUC1
